Organism: Mus musculus

Receptors in cell-cell communication lists:
Cdh18: listed by NicheNet v1; predicted
Cdh7 (Cadherin-7): listed by NicheNet v1; predicted
Itga1+Itgb1: listed by CellChatDB v2; CDH signalling; cell-cell contact; PMID 34385456

Ligand: Cdh12
Protein name: Cadherin-12